The anti-inflammatory effects of human mesenchymal stem/stromal cells (hMSCs) and tumor necrosis factorA (TNFA) stimulated gene/protein 6 (TSG-6) in a mouse model of zymosan-induced peritonitis
Mesenchymal Stem/Stromal Cells (MSCs): Role as Guardians of Inflammation. Darwin J Prockop, et al. Mol Ther. 2012 Jan;20(1):14-20. PMC3255583, F3

The anti-inflammatory effects of human mesenchymal stem/stromal cells (hMSCs) and tumor necrosis factor-α (TNF-α) stimulated gene/protein 6 (TSG-6) in a mouse model of zymosan-induced peritonitis. (1) Zymosan-activated nuclear factor-κB (NF-κB) signaling in resident macrophages via Toll-like receptor 2 (TLR2). (2) Activation of the NF-κB signaling pathway increased the production of proinflammatory cytokines to initiate the cascade of proinflammatory cytokines that was amplified by mesothelial cells and other cells of the peritoneum. (3) The proinflammatory cytokines also activated the hMSCs to secrete TSG-6. (4) TSG-6 decreased TLR2/NF-κB signaling in the resident macrophages through a direct interaction with CD44 or in a complex with hyaluronan. The amplification of the proinflammatory signals by mesothelial cells to recruit neutrophils was modulated by a negative feedback loop introduced by hMSCs and TSG-6. Reprinted with permission from the American Society of Hematology.

Candidate Homo sapiens genes, from OCR of the figure and alias matching: TNF, TNFAIP6, IL6, CCL2, CXCL8, MSC
